MNXR146024: Phosphatidylinositol-3,5-bisphosphate 3-phosphatase

Reaction: 1-phosphatidyl-1D-myo-inositol 5-phosphate(3-) (MNXM726048) + phosphate (MNXM9) = 1-phosphatidyl-1D-myo-inositol 3,5-bisphosphate(5-) (MNXM731565) + H2O (WATER)
Not balanced or not checked.
Compounds:
- 1-phosphatidyl-1D-myo-inositol 5-phosphate(3-) (MNXM726048; biggM:pail5p_cho)
- phosphate (MNXM9; chebi:43474), HO4P, charge -2, SMILES [H]OP(=O)([O-])[O-]
- 1-phosphatidyl-1D-myo-inositol 3,5-bisphosphate(5-) (MNXM731565; biggM:pail35p_cho)
- H2O (WATER; mnx:WATER), H2O, charge 0, SMILES [H]O[H]
EC numbers: 3.1.3.95 (phosphatidylinositol-3,5-bisphosphate 3-phosphatase)

The same reaction in each source database:
- BiGG PI35P3P_cho (Phosphatidylinositol-3,5-bisphosphate 3-phosphatase): Phosphate + 1-phosphatidyl-1D-myo-inositol 5-phosphate(3-) = H2O H2O + 1-phosphatidyl-1D-myo-inositol 3,5-bisphosphate(5-)
